Curated chemical-gene interactions, Comparative Toxicogenomics Database
Organism: Rattus norvegicus

Interactions in context:
- the compound inhibits the reaction [Lipopolysaccharides results in increased cleavage of ATG5 protein] (PMID 24973090)
- the compound inhibits the reaction [Lipopolysaccharides results in increased expression of BAX protein] (PMID 24973090)
- the compound inhibits the reaction [Lipopolysaccharides results in decreased expression of BCL2 protein] (PMID 24973090)
- the compound inhibits the reaction [Lipopolysaccharides results in increased expression of BECN1 protein] (PMID 24973090)
- the compound inhibits the reaction [Lipopolysaccharides results in increased expression of CASP1 protein] (PMID 24973090)
- the compound inhibits the reaction [Lipopolysaccharides results in increased expression of IL1B protein] (PMID 24973090)
- the compound inhibits the reaction [Lipopolysaccharides results in increased expression of NOX1 protein] (PMID 24973090)
- the compound inhibits the reaction [Lipopolysaccharides results in increased expression of PARP1 protein] (PMID 24973090)
- the compound inhibits the reaction [Lipopolysaccharides results in increased expression of TLR4 protein] (PMID 24973090)

Effects on cell and tissue processes:
- the compound inhibits the reaction [Lipopolysaccharides results in increased autophagic cell death], in Kidney (PMID 24973090)
- the compound inhibits the reaction [Lipopolysaccharides results in increased ER overload response], in Kidney (PMID 24973090)
- the compound affects the reaction [arcaine results in increased histamine secretion mediated by immunoglobulin], in Mast Cells (PMID 10431764)
- the compound affects the reaction [Spermine results in increased histamine secretion mediated by immunoglobulin], in Mast Cells (PMID 10431764)
- the compound inhibits the reaction [Lipopolysaccharides results in increased positive regulation of apoptotic process], in Kidney (PMID 24973090)
- the compound inhibits the reaction [Lipopolysaccharides results in increased positive regulation of autophagy], in Kidney (PMID 24973090)
- the compound inhibits the reaction [Lipopolysaccharides results in increased positive regulation of inflammatory response], in Kidney (PMID 24973090)
- the compound inhibits the reaction [Lipopolysaccharides results in increased positive regulation of necrotic cell death], in Kidney (PMID 24973090)
- the compound inhibits the reaction [Lipopolysaccharides results in increased pyroptosis], in Kidney (PMID 24973090)
- the compound inhibits the reaction [Lipopolysaccharides affects renal system process involved in regulation of blood volume], in Kidney, Blood (PMID 24973090)
- the compound inhibits the reaction [Lipopolysaccharides affects renal system process involved in regulation of systemic arterial blood pressure], in Blood (PMID 24973090)

Compound: Sialic Acids (MeSH D012794)
